# ADO1 (Galactose oxidase/kelch repeat superfamily protein)

Organism: Arabidopsis thaliana
Source: UbiBrowser, known E3 ligase substrates

E3 family: Other

Substrates (1):
- TOC1 (CCT motif -containing response regulator protein): PMID 22199232
